MNXR136232: anteisopentadecanoyl-phosphatidylserine decarboxylase

Reaction: Dianteisopentadecanoylphosphatidylserine (MNXM11361) = CO2 (MNXM13) + Dianteisopentadecanoylphosphatidylethanolamine (MNXM7295)
Not balanced or not checked.
Compounds:
- Dianteisopentadecanoylphosphatidylserine (MNXM11361; seedM:cpd15693)
- CO2 (MNXM13; chebi:16526), CO2, charge 0, SMILES O=C=O
- Dianteisopentadecanoylphosphatidylethanolamine (MNXM7295; seedM:cpd15699)
EC numbers: 4.1.1.65 (phosphatidylserine decarboxylase)

The same reaction in each source database:
- ModelSEED rxn10236 (anteisopentadecanoyl-phosphatidylserine decarboxylase): 2 H+ + Dianteisopentadecanoylphosphatidylserine = CO2 + Dianteisopentadecanoylphosphatidylethanolamine
